Kinetic measurements of one enzymatic reaction
Homo sapiens: protein-tyrosine-phosphatase (EC 3.1.3.48), DUSP1 (P28562), MAPK1 (P28482). Source: An injected bacterial effector targets chromatin access for transcription factor NF-kappaB to alter transcription of host genes involved in immune responses (PMID 17159983).
  - forward direction; rate law Michaelis-Menten; pH 8, 30 °C; Km(P-Erk2) 2.29e-07 M, concentration(P-Erk2) 0 to 7.1e-07 M, kcat 0.0006 s^-1, concentration(unknown compound) 1e-07 M, Vmax 6.01e-12 M s^-1
Shigella flexneri: Acting on phosphates (EC 4.2.3).
  - forward direction; rate law Michaelis-Menten; recombinant; pH 8, 30 °C; concentration(unknown compound) 1e-07 M, kcat 0.0001 s^-1, Vmax 9.89e-12 M s^-1, Km(P-Erk2) 2.04e-07 M, concentration(P-Erk2) 0 to 7.1e-07 M

Reaction: H2O + P-Erk2 <-> Phosphate + Erk2 (SABIO-RK)